# IL4R+IL13RA2
Organism: Homo sapiens

Ligands in cell-cell communication lists:
- IL13 (Interleukin-13): listed by CellChatDB v2; IL4 signalling; secreted signaling; KEGG: hsa04060
- IL4 (Interleukin-4): listed by CellChatDB v2; IL4 signalling; secreted signaling; KEGG: hsa04060